Synthesis process for the polymer DBD and the formation of NP-DBD nanoparticles
Organelle-oriented nanomedicines in tumor therapy: Targeting, escaping, or collaborating?. Kexin Tan, et al. Bioact Mater. 2025 Jul;49(NA). PMC11953998, F24

Schematic representation of the synthesis process for the polymer DBD and the formation of NP-DBD nanoparticles. (a) Stepwise synthesis process of the DBD polymer. (b) Chemical structure of BODTPE. (c) Formation of NP-DBD through the nanoprecipitation method. (d) NP-DBD nanoparticles anchored to the CMs pretreated with Ac4ManNAz via a bioorthogonal copper-free click reaction. This enhanced the combined effects of PDT and PTT, boosted by NIR-II FLI, while simultaneously activating the cGAS-STING pathway, leading to dendritic cell maturation and robust antitumor immune responses [387]. (Reproduced with permission, copyright 2023, Wiley-VCH.)

Possible Homo sapiens genes, matched automatically to the figure's text: SAMD9L, TBK1, CGAS
